# Putative polypeptide N-acetylgalactosaminyltransferase-like protein 1 (gene GALNTL1, UniProt Q8N428, HMDBP00998, locus 14q24.1); also called GalNAc-T-like protein 1, Polypeptide GalNAc transferase-like protein 1, Protein-UDP acetylgalactosaminyltransferase-like protein 1, UDP-GalNAc:polypeptide N-acetylgalactosaminyltransferase-like protein 1, pp-GaNTase-like protein 1

Organism: Homo sapiens
EC: 2.4.1.41
Location: Golgi apparatus membrane; Single-pass type II membrane protein
General function: Involved in polypeptide N-acetylgalactosaminyltransfera
Specific function: May catalyze the initial reaction in O-linked oligosaccharide biosynthesis, the transfer of an N-acetyl-D-galactosamine residue to a serine or threonine residue on the protein receptor (By similarity).
Domains: Glycos_transf_2 (PF00535), Ricin_B_lectin (PF00652)

## Reactions
UDP-N-acetyl-alpha-D-galactosamine + polypeptide = Uridine 5'-diphosphate + N-acetyl-alpha-D-galactosaminyl-polypeptide (experimental data)
UDP-N-acetyl-D-galactosamine + Protein serine = UDP+Tn antigen (experimental data; R05907)

## Associated metabolites
Calcium; Manganese; Uridine diphosphate-N-acetylgalactosamine; Uridine 5'-diphosphate; Lactosamine; UDP-N-acetyl-alpha-D-galactosamine

## Pathways
Mucin type O-glycan biosynthesis (map00512); protein glycosylation

## Gene Ontology
Biological process: protein glycosylation
Cellular component: integral to membrane; Golgi membrane
Molecular function: polypeptide N-acetylgalactosaminyltransferase activity

## References
PMID 14702039, PMID 15489334, PMID 10574461, PMID 12477932